Organism: Homo sapiens

Regulation collected from pathway and interaction resources:
TP53 (Cellular tumor antigen p53) induces transcription of [this gene product] [TransmiR; PMID 19074875, 19074876]
CDX1 (Homeobox protein CDX-1) induces transcription of [this gene product] [TransmiR; PMID 25775580]
TGFB1 (Transforming growth factor beta-1 proprotein) induces transcription of [this gene product] [TransmiR; PMID 20705240]

Target: hsa-miR-215-5p
Identifier: MIMAT0000272